C1a-C2a:*-*:C2c-C2y; C1b-C1x:C2c+*-*+C1y:C1b-C1x; C1b-C1x:O2b+*-*+C1y:C2b-C1y; C2b-C1y:*-C1x:C1b+C2c-C1x+C1z; C2b-C1y:*-C1x:C1b+C2c-C1x+C2y; C2c-C1z:*-C2y:C1a+C1b+C2b-C1a+C1b+C1y; C2c-C2y:C1b+*-*+C1z:C1a+C2b-C2a+C1y
KEGG reaction class RC03263 (atom-type changes at the reaction centre, the different atoms and the matched atoms)

[Substrate-product pairs]
  trans,trans-Farnesyl diphosphate / beta-Santalene

[Reactions]
  trans,trans-Farnesyl diphosphate <=> beta-Santalene + Diphosphate (R10734)
